MNXR131747: 4-hydroxy-2-oxovalerate aldolase

Reaction: 4-Hydroxy-2-oxooctanoate = H(+) + pyruvate + pentanal
Mass and charge balanced.
EC numbers: 4.1.2; 4.1.3.39 (4-hydroxy-2-oxovalerate aldolase)

The same reaction in each source database:
- SABIO-RK 13095: Pyruvate + Pentanal = 4-Hydroxy-2-oxooctanoate
